Caption: Synthesis of native 26 and epimerized 27 methyl protected hexaketides starting from 28.
Paper: Identification of a thioesterase bottleneck in the pikromycin pathway through full-module processing of unnatural pentaketides. Douglas A. Hansen, et al. J Am Chem Soc. ;139(38):13450-13455. PMC5617803, SF3
Pathway figure: Synthesis of native 26 and epimerized 27 methyl protected hexaketides starting from 28
